MNXR154604: Demethylation of AM1A to AM1A4N in hepatocytes

Reaction: S-adenosyl-L-homocysteine + cyclosporin A metabolite M1A = S-adenosyl-L-methionine + AM1A4N (cyclosporine)
Mass and charge balanced.
Compounds:
- S-adenosyl-L-homocysteine (MNXM1102167; chebi:57856), C14H20N6O5S, charge 0, SMILES NC1=NC=NC2=C1N=CN2[C@@H]1O[C@H](CSCC[C@H]([NH3+])C(=O)[O-])[C@@H](O)[C@H]1O
- cyclosporin A metabolite M1A (MNXM744607; chebi:140178), C62H109N11O14, charge 0, SMILES CC[C@@H]1NC(=O)[C@H]([C@H](O)[C@H](C)C/C=C/C(=O)O)N(C)C(=O)[C@H](C(C)C)N(C)C(=O)[C@H](CC(C)C)N(C)C(=O)[C@H](CC(C)C)N(C)C(=O)[C@@H](C)NC(=O)[C@H](C)NC(=O)[C@H](CC(C)C)N(C)C(=O)[C@H](C(C)C)NC(=O)[C@H](CC(C)C)N(C)C(=O)CN(C)C1=O
- S-adenosyl-L-methionine (MNXM1363767; chebi:59789), C15H23N6O5S, charge 1, SMILES C[S+](CC[C@H]([NH3+])C(=O)[O-])C[C@H]1O[C@@H](N2C=NC3=C2N=CN=C3N)[C@H](O)[C@@H]1O
- AM1A4N (cyclosporine) (MNXM744605; biggM:am1a4ncs), C61H106N11O14, charge -1, SMILES CCC1N=C(O)C(C(O)C(C)CC=CC(=O)O)N(C)C(=O)C(C(C)C)N(C)C(=O)C(CC(C)C)N(C)C(=O)C(CC(C)C)N(C)C(=O)C(C)N=C(O)C(C)N=C(O)C(CC(C)C)N(C)C(=O)C(C(C)C)N=C(O)C(CC(C)C)N=C([O-])CN(C)C1=O

The same reaction in each source database:
- BiGG AM1A4NCShc (Demethylation of AM1A to AM1A4N in hepatocytes): S-Adenosyl-L-methionine + AM1A4N (cyclosporine) = S-Adenosyl-L-homocysteine + H+ + AM1A (cyclosporine)
- VMH AM1A4NCShc: h + S-Adenosyl-L-homocysteine + AM1A (cyclosporine) => S-Adenosyl-L-methionine + AM1A4N (cyclosporine)
